Organism: Homo sapiens
Source: CollecTRI2
Regulator class: DNA-binding transcription factor
Content: signed links from curated resources and from text mining of abstracts (ExTRI2); counts in brackets are statements of an increase or a decrease

Activated targets (4):
- CHRNB1 (cholinergic receptor nicotinic beta 1 subunit): ExTRI2; PMID 9468386
- HTR1A (5-hydroxytryptamine receptor 1A): ExTRI2, TFactS, NTNU Curated (3 up, 0 down); PMID 20100814, 21182526, 10575032, 21619616
- ITGA4 (integrin subunit alpha 4): ExTRI2 (3 up, 0 down); PMID 35875066
- SLC22A3 (solute carrier family 22 member 3): ExTRI2; PMID 25642596

Repressed targets (1):
- ICAM1 (intercellular adhesion molecule 1): TFactS, SIGNOR (0 up, 4 down); PMID 20100814, 12761502

Targets with no sign in the literature, given a positive sign by the database's default rules (8):
- DDC (dopa decarboxylase): ExTRI2, TFactS; PMID 20100814, 25642596, 10575032
- EGFR (epidermal growth factor receptor): ExTRI2; PMID 37315787
- GCH1 (GTP cyclohydrolase 1): ExTRI2, GOA; PMID 25642596
- GCHFR (GTP cyclohydrolase I feedback regulator): ExTRI2, GOA; PMID 25642596
- QDPR (quinoid dihydropteridine reductase): ExTRI2, GOA; PMID 25642596
- SLC6A4 (solute carrier family 6 member 4): ExTRI2, TFactS; PMID 20100814, 25642596, 10575032
- TPH1 (tryptophan hydroxylase 1): TFactS; PMID 20100814
- TPH2 (tryptophan hydroxylase 2): ExTRI2; PMID 25642596

Regulator: FEV (FEV transcription factor, ETS family member)
